Transport systems of one family in the Transporter Classification Database (Putative transport proteins).

Nukacin ISK-1 binding and immunity protein, NukH, of 92 aas and 3 TMSs. It functions in conjunction with the nukacin exporter, NukEFG (TC# 3.A.1.124.3), possibly by binding the lantibiotic and then passing it on to the transporter (Okuda et al. 2008).
Example: NukH of Staphylococcus warneri ISK-1
Substrates: lantibiotic
Protein: Q75V12 - NukH - Staphylococcus warneri - 3 TMS

Uncharacterized protein of 95 aas and 3 TMSs.
Example: UP of Brochothrix thermosphacta
Protein: WP_069133646.1 - hypothetical protein - Brochothrix thermosphacta - 3 TMS

NukH homologue of 92 aas and 3 TMSs.
Example: NukH of Staphylococcus epidermidis
Protein: AKQ51584.1 - NukH (plasmid) - Staphylococcus epidermidis - 3 TMS

Name of this entry: The Lantibiotic Immunity Protein (LIP) Family (TC 9.B.351).